Ferroptosis in Rheumatoid Arthritis: A Potential Therapeutic Strategy
Ferroptosis in Rheumatoid Arthritis: A Potential Therapeutic Strategy. Ting Zhao, et al. Front Immunol. 2022;13:779585. PMC8847160, F1

After the transferrin binds to the transferrin receptor on the plasma membrane, the plasma membrane forms a vesicle that takes Fe3+ carrying transferrin into the cell. Then, the low pH in the vesicle promotes the separation of Fe3+ from the transferrin and the shedding of Fe3+. It is reduced to Fe2+ and free in the cytoplasm, or is combined with ferritin to form an iron pool. The ferritin in the iron pool can be encapsulated by autophagy lysosomes under the mediation of NCOA4, and then degraded and release a large amount of Fe2+. Fe2+ and H2O2 generate PLOOH through the fenton reaction, which promotes ferroptosis by promoting further lipid peroxidation and self-peroxidation. In the GSH/GPX4 pathway, with the help of GSH, GPX4 down-regulates ROS and inhibits ferroptosis. This can be suppressed by RSL3. System Xc- (cystine/glutamate antiporter) promotes synthesis of glutathione, which can be offset by erastin, sulfasalazine and sorafenib. In the FSP1 protection pathway, FSP1 can catalyze the reduction of CoQ10 to panthenol and consume NAD(P)H to inhibit ROS. In the GCH1 protection pathway, GCH1 acts as a rate-limiting enzyme to manage the biosynthesis of BH4 and reduce ferroptosis.

Candidate Homo sapiens genes, from OCR of the figure and alias matching: GPX4, TF, NCOA4
